apln (ZFIN:ZDB-GENE-070521-8)
Organism: Danio rerio
Type: Gene Ontology causal activity model

Annotated activities:
- apln has apelin receptor binding [direct assay: PMID 30631305]
- apln acts causally upstream of or within mesodermal cell migration [mutant phenotype: PMID 17336905]
- apln acts causally upstream of or within angioblast cell migration from lateral mesoderm to midline [genetic interaction: PMID 26017639]
- apln acts causally upstream of or within heart development [mutant phenotype: PMID 17336905]
- apln acts causally upstream of or within response to hypoxia [direct assay: PMID 18617693]
- apln acts causally upstream of or within cell migration involved in mesendoderm migration [genetic interaction: PMID 24407481]
- apln acts causally upstream of or within lymph vessel development [genetic interaction: PMID 24311379]
- apln acts causally upstream of or within cell migration involved in gastrulation [direct assay: PMID 24407481]